# MFRP
Organism: Homo sapiens
Identifier: Q9BY79
Protein name: Membrane frizzled-related protein

Regulation collected from pathway and interaction resources:
1. C1QTNF5 (Complement C1q tumor necrosis factor-related protein 5) acts on MFRP [CellTalkDB, Cellinker, Fantom5, HINT, HPRD, IntAct, Ramilowski2015, iTALK; PMID 12944416, 21810984, 17122143, 24531000, 16600989]
2. PTN (Pleiotrophin) acts on MFRP [ICELLNET; PMID 36178190]

Intercellular roles and location: adhesion, cell adhesion, cell surface, plasma membrane, receptor, transmembrane, transmembrane predicted